# Lovastatin Predicted Metabolism Pathway (SMP0174689, PW176367)

Organism: Homo sapiens
Category: Metabolite Pathway / Metabolic

## Description
Metabolites of Lovastatin are predicted with biotransformer.

## Proteins
Cytochrome P450 3A4 (CYP3A4, P08684)

## Compounds and other labels in the diagram
Liver; Lovastatin

## References
PMID 35536252, PMID 11181494, PMID 3460094, PMID 3267210